Reaction: H2O + Ac-RHSVGATLEALFQGPPVYREIKIS-NH2 <-> GPPVYREIKIS-NH2 + Ac-RHSVGATLEALFQ (SABIO-RK)

Aichivirus A: picornain 3C (EC 3.4.22.28), O91464. Source: Irreversible inhibitors of the 3C protease of Coxsackie virus through templated assembly of protein-binding fragments (PMID 27677239).
  Ac-RHSVGATLEALFQGPPVYREIKIS-NH2 + H2O => Ac-RHSVGATLEALFQ + GPPVYREIKIS-NH2; inhibited by N-(1-Cycloheptyl-1,2-dihydropyrazol-3-one-5-yl)-3-(phenylsulfonyl)-2E-prop-ene-amide
  H2O + Ac-RHSVGATLEALFQGPPVYREIKIS-NH2 => GPPVYREIKIS-NH2 + Ac-RHSVGATLEALFQ; inhibited by N-Ethyl-N'-(1-cycloheptyl-1,2-dihydropyrazol-3-one-5-yl)-2Z-butene-diamide
Enterovirus B: picornain 3C (EC 3.4.22.28), O91734. Source: Irreversible inhibitors of the 3C protease of Coxsackie virus through templated assembly of protein-binding fragments (PMID 27677239).
  Ac-RHSVGATLEALFQGPPVYREIKIS-NH2 + H2O => Ac-RHSVGATLEALFQ + GPPVYREIKIS-NH2; inhibited by N-(1-Cycloheptyl-1,2-dihydropyrazol-3-one-5-yl)-3-(phenylsulfonyl)-2E-prop-ene-amide
  H2O + Ac-RHSVGATLEALFQGPPVYREIKIS-NH2 => GPPVYREIKIS-NH2 + Ac-RHSVGATLEALFQ; inhibited by N-Ethyl-N'-(1-cycloheptyl-1,2-dihydropyrazol-3-one-5-yl)-2Z-butene-diamide
Enterovirus D: picornain 3C (EC 3.4.22.28), Q68T42. Source: Irreversible inhibitors of the 3C protease of Coxsackie virus through templated assembly of protein-binding fragments (PMID 27677239).
  Ac-RHSVGATLEALFQGPPVYREIKIS-NH2 + H2O => Ac-RHSVGATLEALFQ + GPPVYREIKIS-NH2; inhibited by N-(1-Cycloheptyl-1,2-dihydropyrazol-3-one-5-yl)-3-(phenylsulfonyl)-2E-prop-ene-amide
Human rhinovirus: picornain 3C (EC 3.4.22.28), A5GZE5. Source: Irreversible inhibitors of the 3C protease of Coxsackie virus through templated assembly of protein-binding fragments (PMID 27677239).
  H2O + Ac-RHSVGATLEALFQGPPVYREIKIS-NH2 => GPPVYREIKIS-NH2 + Ac-RHSVGATLEALFQ; inhibited by N-(1-Cycloheptyl-1,2-dihydropyrazol-3-one-5-yl)-3-(phenylsulfonyl)-2E-prop-ene-amide
Sapelovirus A: picornain 3C (EC 3.4.22.28). Source: Irreversible inhibitors of the 3C protease of Coxsackie virus through templated assembly of protein-binding fragments (PMID 27677239).
  H2O + Ac-RHSVGATLEALFQGPPVYREIKIS-NH2 => GPPVYREIKIS-NH2 + Ac-RHSVGATLEALFQ; inhibited by N-(1-Cycloheptyl-1,2-dihydropyrazol-3-one-5-yl)-3-(phenylsulfonyl)-2E-prop-ene-amide
  Ac-RHSVGATLEALFQGPPVYREIKIS-NH2 + H2O => Ac-RHSVGATLEALFQ + GPPVYREIKIS-NH2; inhibited by N-Ethyl-N'-(1-cycloheptyl-1,2-dihydropyrazol-3-one-5-yl)-2Z-butene-diamide